Organism: Homo sapiens

Subunits:
Cyclin-dependent kinase inhibitor 1 (CDKN1A, UniProt P38936). May be involved in p53/TP53 mediated inhibition of cellular proliferation in response to DNA damage. Binds to and inhibits cyclin-dependent kinase activity, preventing phosphorylation of critical cyclin-dependent kinase substrates and blocking cell cycle progression. Functions in the nuclear localization and assembly of cyclin D-CDK4 complex and promotes its kinase activity towards RB1. At higher stoichiometric ratios, inhibits the kinase activity of the cyclin D-CDK4 complex. Inhibits DNA synthesis by DNA polymerase delta by competing with POLD3 for PCNA binding (PubMed:11595739).
FK506-binding protein-like (FKBPL, UniProt Q9UIM3). May be involved in response to X-ray. Regulates p21 protein stability by binding to Hsp90 and p21.
Heat shock protein HSP 90-alpha (HSP90AA1, UniProt P07900). Molecular chaperone that promotes the maturation, structural maintenance and proper regulation of specific target proteins involved for instance in cell cycle control and signal transduction. Undergoes a functional cycle that is linked to its ATPase activity which is essential for its chaperone activity. This cycle probably induces conformational changes in the client proteins, thereby causing their activation. Interacts dynamically with various co-chaperones that modulate its substrate recognition, ATPase cycle and chaperone function (PubMed:11274138, PubMed:15577939, PubMed:15937123, PubMed:27353360, PubMed:29127155). Engages with a range of client protein classes via its interaction with various co-chaperone proteins or complexes, that act as adapters, simultaneously able to interact with the specific client and the central chaperone itself (PubMed:29127155). Recruitment of ATP and co-chaperone followed by client protein forms a functional chaperone. After the completion of the chaperoning process, properly folded client protein and co-chaperone leave HSP90 in an ADP-bound partially open conformation and finally, ADP is released from HSP90 which acquires an open conformation for the next cycle (PubMed:27295069, PubMed:26991466). Apart from its chaperone activity, it also plays a role in the regulation of the transcription machinery. HSP90 and its co-chaperones modulate transcription at least at three different levels (PubMed:25973397). In the first place, they alter the steady-state levels of certain transcription factors in response to various physiological cues(PubMed:25973397). Second, they modulate the activity of certain epigenetic modifiers, such as histone deacetylases or DNA methyl transferases, and thereby respond to the change in the environment (PubMed:25973397). Third, they participate in the eviction of histones from the promoter region of certain genes and thereby turn on gene expression (PubMed:25973397). Binds bacterial lipopolysaccharide (LPS) and mediates LPS-induced inflammatory response, including TNF secretion by monocytes (PubMed:11276205). Antagonizes STUB1-mediated inhibition of TGF-beta signaling via inhibition of STUB1-mediated SMAD3 ubiquitination and degradation (PubMed:24613385).

Enzyme or complex: HSP90-CIP1-FKBPL complex